Ortholog: two-component system, response regulator GlnL
KEGG ortholog K07719
Symbol: glnL

Pathways
- Two-component system (map02020)

Functional classification
- KEGG Orthology (KO) > Brite Hierarchies > Protein families: signaling and cellular processes > Two-component system
- Two-component system > Other families > GlnK-GlnL (glutamine utilization)

Genes in model organisms
- Bacillus subtilis subsp. subtilis 168: glnL

Cross-references
- GO: 0000156

References
- Satomura T et al. Enhancement of glutamine utilization in Bacillus subtilis through the GlnK-GlnL two-component regulatory system. J Bacteriol 187:4813-21 (2005) PMID:15995196 [Bacillus]
